CYSLTR1 (cysteinyl leukotriene receptor 1)
Signalling relations curated in SPIKE. Organism: Homo sapiens.

Member of: Rhodopsin-delta (family)